Pathway figure: Phosphoinositide 3-Kinase Inhibition in Chronic Lymphocytic Leukemia
Paper: Phosphoinositide 3-Kinase Inhibition in Chronic Lymphocytic Leukemia. Matthew S. Davids, et al. Hematol Oncol Clin North Am. ;27(2):329-339. PMC3615463, F1
Possible Homo sapiens genes, matched automatically to the figure's text: BCR, BTK, LYN, SYK, MTOR, SRF, PTEN

Caption: Three important pathways converge on PI3K signaling, including the B cell receptor (BCR), thought to be the dominant pathway in CLL, as well as receptor tyrosine kinases (RTKs) and cytokine/chemokine receptors. The BCR usually becomes activated in the presence of antigen (though tonic signaling has also been described). Activated BCR recruits other kinases such as spleen tyrosine kinase (SYK) and LYN kinase, which phosphorylate immunoreceptor tyrosine-based activation motifs (ITAMs) on the cytoplasmic Ig domains of the receptor. RTKs can be stimulated by a variety of ligands, and also lead to autophosphorylation of the tyrosine residue on the ITAM. Stimulated cytokine and chemokine receptors can activate janus-activated kinase (JAK) tyrosine kinases, which phosphorylate tyrosine residues in proteins such as gp130 and IRS family members. These tyrosine-phosphorylated proteins interact with SH2 domains of the p85 subunit of PI3K, thereby activating the p110 kinase activity which is normally inhibited in the p85-p110 complex. This activation results in the conversion of PIP2 to PIP3, which has several downstream effects, many of which are mediated by AKT. The net result of PI3K activation is to promote CLL cell survival and proliferation, largely through activation of nuclear transcription factors such as NF-KB, NFAT, and SRF. These effects can be modulated by nearby stromal cells including T cells, nurse-like cells (NLC), and bone marrow stromal cells (BMSC).
